EC 3.1.2.21: dodecanoyl-[acyl-carrier-protein] hydrolase (BRENDA)
Reaction: a dodecanoyl-[acyl-carrier protein] + H2O = an [acyl-carrier protein] + dodecanoate
Class: Hydrolases > Acting on ester bonds > Thioester hydrolases
Synonyms: Lauryl-acyl-carrier-protein hydrolase, Dodecanoyl-acyl-carrier-protein hydrolase, Dodecyl-acyl-carrier protein hydrolase, Hydrolase, lauroyl-[acyl carrier protein], C12:0-ACP thioesterase, Lauroyl-acyl carrier protein thioesterase, 12-ACP thioesterase, 12:0-ACP TE, lauroyl-ACP thioesterase
BRENDA pathways: arachidonate biosynthesis; palmitate biosynthesis
KEGG pathways: Biosynthesis of secondary metabolites; Fatty acid biosynthesis
MetaCyc pathways: mycobacterial sulfolipid biosynthesis; oleate biosynthesis I (plants); palmitate biosynthesis I (type I fatty acid synthase); palmitate biosynthesis II (type II fatty acid synthase); palmitate biosynthesis III; tetradecanoate biosynthesis (mitochondria)

Pollard, M.R.; Anderson, L.; Fan, C.; Hawkins, D.J.; Davies, H.M. A specific acyl-ACP thioesterase implicated in medium-chain fatty acid production in immature cotyledons of Umbellularia californica (1991), Arch. Biochem. Biophys., 284, 306-312.
Organisms: Umbellularia californica
Substrates and products: decanoyl-[acyl-carrier protein] + H2O -> [acyl-carrier protein] + decanoate; dodecanoyl-[acyl-carrier protein] + H2O -> [acyl-carrier protein] + dodecanoate; hexadecanoyl-[acyl-carrier protein] + H2O -> [acyl-carrier protein] + hexadecanoate; Octadecenoyl-[acyl-carrier protein] + H2O -> [Acyl-carrier protein] + octadecenoate; tetradecanoyl-[acyl-carrier protein] + H2O -> [acyl-carrier protein] + tetradecanoate; undecanoyl-[acyl-carrier protein] + H2O -> [acyl-carrier protein] + undecanoate
Inhibitors (-): NaCl (100 mM, 50% inhibition, fully reversible by dialysis or dilution); NEM (5 mM, complete inhibition); phosphate (100 mM, 50% inhibition, fully reversible by dialysis or dilution)
Ki: 10 mM for NaCl (fully reversible by dialysis or dilution); 100 mM for phosphate (fully reversible by dialysis or dilution)
KM: 0.0023 mM for decanoyl-[acyl-carrier protein]; 0.0036 mM for hexadecanoyl-[acyl-carrier protein]; 0.0067 mM for undecanoyl-[acyl-carrier protein] (tetradecanoyl-[acyl-carrier protein]); 0.01 mM for octadecenoyl-[acyl-carrier protein]; 0.0166 mM for dodecanoyl-[acyl-carrier protein]
Source tissue: seed
pH optimum: 8.5-9.5
Storage: 0-4°C, 20% v/v glycerol or ethylene glycol, approximately 50% of the enzyme activity remains after 24 h
Purification: partial

Davies, H.M.; Anderson, L.; Fan, C.; Hawkins, D.J. Developmental induction, purification, and further characterization of 12:0-ACP thioesterase from immature cotyledons of Umbellularia californica (1991), Arch. Biochem. Biophys., 290, 37-45.
Organisms: Umbellularia californica
Natural substrates and products: dodecanoyl-[acyl-carrier protein] + H2O -> [acyl-carrier protein] + dodecanoate (enzyme plays a major role in medium-chain fatty acid production)
Substrates and products: dodecanoyl-[acyl-carrier protein] + H2O -> [acyl-carrier protein] + dodecanoate
Metals and ions: NaCl (optimal concentration: 20-40 mM); phosphate (optimal concentration: 15-20 mM)
Activators (+): CHAPS (stimulation); cholate (slight stimulation at 0.1 and 0.01% w/v. Strong inhibition at 1% w/v); octylglucoside (stimulation at 0.1 and 0.01% w/v. Strong inhibition at 1% w/v); Triton X-100 (stimulation); Zwittergent 3-8 (stimulation)
Inhibitors (-): Ca2+ (1 mM, 50% inhibition); cholate (slight stimulation at 0.1 and 0.01% w/v. Strong inhibition at 1% w/v); Cu2+ (1 mM, 100% inhibition); diethyldicarbonate (1 mM, 97% inhibition); Mg2+ (1 mM, 50% inhibition); Mn2+ (1 mM, 50% inhibition); octylglucoside (stimulation at 0.1 and 0.01% w/v. Strong inhibition at 1% w/v); Zn2+ (1 mM, 100% inhibition)
Ki: 1 mM for Mg2+; 1 mM for Mn2+; 1 mM for Ca2+
KM: 0.002-0.003 mM for dodecanoyl-[acyl-carrier protein]
Specific activity: 5.17 µmol/min/mg
Source tissue: cotyledon (immature)
Subunits: monomer (1 * 34000, SDS-PAGE)
Molecular weight: 34000 Da (1 * 34000, SDS-PAGE); 42000 Da (gel filtration)
Stability: stable to repeated thawings
Storage: -70°C, stable

Yuan, L.; Voelker, T.A.; Hawkins, D.J. Modification of the substrate specificity of an acyl-acyl carrier protein thioesterase by protein engineering (1995), Proc. Natl. Acad. Sci. USA, 92, 10639-10643.
Organisms: Umbellularia californica
Substrates and products: dodecanoyl-[acyl-carrier protein] + H2O -> [acyl-carrier protein] + dodecanoate (the C-terminal two-third of the protein is critical for the specificity); tetradecanoyl-[acyl-carrier protein] + H2O -> [acyl-carrier protein] + tetradecanoate (the C-terminal two-third of the protein is critical for the specificity)
Inhibitors (-): dodecanoyl-[acyl-carrier protein] (competitive with respect to tetradecanoyl-[acyl-carrier protein], wild type enzyme and mutant enzyme M197R/R199H/T123K)
KM: 0.0019 mM for dodecanoyl-[acyl-carrier protein] (wild type enzyme); 0.0023 mM for tetradecanoyl-[acyl-carrier protein] (triple mutant M197R/R199H/T231K); 0.0064 mM for tetradecanoyl-[acyl-carrier protein] (wild type enzyme)
Variants: M197E/E199H (the double mutant M197R/R199H has equal preference for dodecanoyl-[acyl-carrier protein] and tetradecanoyl-[acyl-carrier protein]. Mutant T231K shows no altered specificity. Mutant R327Q and R322M/R327Q have specific activities towards dodecanoyl-[acyl-carrier protein] and tetradecanoyl-[acyl-carrier protein] decreased about 100fold and 30fold. The triple mutant M197R/R199H/T231K is a tetradecanoyl-[acyl-carrier protein] thioesterase)
Cloning: expression in Escherichia coli, and in developing oilseeds of Arabidopsis thaliana and Brassica napus

Voelker, T. Plant acyl-ACP thioesterase: chain-length determining enzymes in plant fatty acid biosynthesis (1996), Genet. Eng. (N.Y.), 18, 111-133.
Organisms: Umbellularia californica
Substrates and products: dodecanoyl-[acyl-carrier protein] + H2O -> [acyl-carrier protein] + dodecanoate (extreme preference for dodecanoyl-[acyl-carrier protein]); tetradecanoyl-[acyl-carrier protein] + H2O -> [acyl-carrier protein] + tetradecanoate (weak activity)
Source tissue: seed
Subunits: monomer (1 * 34000, SDS-PAGE)
Molecular weight: 34000 Da (1 * 34000, SDS-PAGE); 42000 Da (gel filtration)

Eccleston, V.S.; Cranmer, A.M.; Voelker, T.A.; Ohlrogge, J.B. Medium-chain fatty acid biosynthesis and utilization in Brassica napus: plant expressing lauroyl-acyl carrier protein thioesterase (1996), Planta, 198, 46-53.
Organisms: Umbellularia californica
Protein: recombinant enzyme expressed in Brassica napus plants
Substrates and products: dodecanoyl-[acyl-carrier protein] + H2O -> [acyl-carrier protein] + dodecanoate
Localisation: chloroplast (of transformed Brassica napus leaves)
Source tissue: leaf (of Brassica napus transformed with Umbellularia californica enzyme cDNA. The normally seed-localized enzyme is expressed in active form in leaves and imported into chloroplast)
Cloning: expression in Brassica napus

Work, V.H.; Melnicki, M.R.; Hill, E.A.; Davies, F.K.; Kucek, L.A.; Beliaev, A.S.; Posewitz, M.C. Lauric acid production in a glycogen-less strain of Synechococcus sp. PCC 7002 (2015), Front. Bioeng. Biotechnol., 3, 48 .
Organisms: Synechococcus sp. PCC 7002
Natural substrates and products: lauroyl-[acyl-carrier protein] + H2O -> [acyl-carrier protein] + laurate
Names used: C12:0-ACP thioesterase; Lauroyl-acyl carrier protein thioesterase

Reynolds, K.B.; Taylor, M.C.; Zhou, X.R.; Vanhercke, T.; Wood, C.C.; Blanchard, C.L.; Singh, S.P.; Petrie, J.R. Metabolic engineering of medium-chain fatty acid biosynthesis in Nicotiana benthamiana plant leaf lipids (2015), Front. Plant Sci., 6, 164 .
Organisms: Umbellularia californica
Protein: FATB1 (Q41635)
Natural substrates and products: dodecanoyl-[acyl-carrier protein] + H2O -> [acyl-carrier protein] + dodecanoate
Localisation: chloroplast
Cloning: expressed in Nicotiana benthamiana leaf
Names used: C12:0-ACP thioesterase; lauroyl-ACP thioesterase